Dietary agents known to induce apoptosis by interfering with the extrinsic and the intrinsic apoptotic pathways
APOPTOSIS BY DIETARY AGENTS FOR PREVENTION AND TREATMENT OF CANCER. Naghma Khan, et al. Biochem Pharmacol. ;76(11):1333-1339. PMC2936503, F1

Dietary agents known to induce apoptosis by interfering with the extrinsic and the intrinsic apoptotic pathways. In the extrinsic pathway, a specific ligand binds to its corresponding cell surface death receptor and promote the recruitment of adapter molecule FADD to activate caspase-8 which trigger the activation of downstream effector caspases such as caspase-3, thereby propagating apoptosis. The intrinsic pathway of apoptosis relies on the permeabilization of mitochondrial membrane to release the apoptogenic mitochondrial proteins which translocate to mitochondria where they induce the release of cytochrome c either directly or through complexes with membrane proteins. Cytochrome c together with Apaf-1 and procaspase-9 forms apoptosome where activation of caspase-9 occurs. The two pathways of apoptosis merge as caspase-9 is capable of either directly or indirectly activating caspase-8 which mediates the proteolytic activation of BID. EGCG, resveratrol, curcumin, genistein, luteolin, lupeol, and indole-3-carbinol target the death receptor pathway whereas EGCG, resveratrol, apigenin, fisetin, pomegranate, delphinidin, lupeol, curcumin, genistein, luteolin, indole-3-carbinol, capsaicin and silibinin target the mitochondrial pathway of apoptosis.

Automatic matches of the figure's words to Homo sapiens gene names (unchecked): TP53, APAF1, CFLAR, BCL2, BID
